BotH, Epimerase (MITE MITE0000051; uniprot K4MHV9, genpept AFV25485.1)

Organism: Streptomyces sp. BC16019
Cluster: bottromycin A2 (MIBiG BGC0000469)

Reaction 1: epimerization. epimerization of L-Asp7 to D-Asp7 of modified bottromycin precursor peptide
  CC(C)[C@@H]1NC(=O)[C@@H]2[C@H](C)CCN2C(=O)CN/C(=N\[C@H](C(=O)N[C@H](C(=O)N[C@@H](CC(=O)O)C2=N[C@H](C(=O)O)CS2)[C@@H](C)c2ccccc2)C(C)(C)C)[C@H](C(C)(C)C)NC1=O => CC(C)[C@@H]1NC(=O)[C@@H]2[C@H](C)CCN2C(=O)CNC(=N[C@H](C(=O)N[C@H](C(=O)N[C@H](CC(=O)O)C2=N[C@H](C(=O)O)CS2)[C@@H](C)c2ccccc2)C(C)(C)C)[C@H](C(C)(C)C)NC1=O (bottromycin A2 precursor peptide after follower peptide cleavage) [intermediate]
  reaction SMARTS: [#6:1]-[#6:2](/[#6@:4]1-[#6:55](=[#8:56])-[#7:54]-[#6@@:53](/[#6:57](-[#6:60])(-[#6:59])-[#6:58])-[#6:18](=[#7:19]\[#6@@:20](-[#6:49](-[#6:52])(-[#6:51])-[#6:50])-[#6:21](-[#7:23]\[#6@:24](-[#6:33](-[#7:35]/[#6@:36](-[#6:41]2-[#16:45]-[#6:44]-[#6@@:43](/[#6:46](=[#8:48])-[#8:47])-[#7:42]=2)-[#6:37]-[#6:38](=[#8:40])-[#8:39])=[#8:34])-[#6@:25](-[#6:27]2:[#6:32]:[#6:31]:[#6:30]:[#6:29]:[#6:28]:2)\[#6:26])=[#8:22])-[#7:17]-[#6:16]-[#6:14](=[#8:15])-[#7:13]2-[#6@@:8](-[#6@@:9](-[#6:11]-[#6:12]-2)/[#6:10])/[#6:6](=[#8:7])-[#7:5]-1)-[#6:3]>>[#6:3]-[#6:2](/[#6@:4]1-[#6:55](=[#8:56])-[#7:54]-[#6@@:53](/[#6:57](-[#6:60])(-[#6:59])-[#6:58])-[#6:18](=[#7:19]\[#6@@:20](-[#6:49](-[#6:51])(-[#6:50])-[#6:52])-[#6:21](-[#7:23]\[#6@:24](-[#6:33](-[#7:35]\[#6@@:36](-[#6:41]2-[#16:45]-[#6:44]-[#6@@:43](/[#6:46](=[#8:48])-[#8:47])-[#7:42]=2)-[#6:37]-[#6:38](=[#8:40])-[#8:39])=[#8:34])-[#6@:25](-[#6:27]2:[#6:28]:[#6:29]:[#6:30]:[#6:31]:[#6:32]:2)\[#6:26])=[#8:22])-[#7:17]-[#6:16]-[#6:14](=[#8:15])-[#7:13]2-[#6@@:8](-[#6@@:9](-[#6:11]-[#6:12]-2)/[#6:10])/[#6:6](=[#8:7])-[#7:5]-1)-[#6:1]
  evidence: Heterologous expression; doi:10.1038/s41589-020-0624-8

References: doi:10.1038/s41589-020-0624-8, doi:10.1039/d0np00097c